Organism: Pseudomonas aeruginosa PAO1
Location: Unknown
General function: oxidation-reduction process
Specific function: oxidoreductase activity

Gene Ontology
Function: oxidoreductase activity
Process: oxidation-reduction process

Protein: hypothetical protein (PA0421)